Pathway figure: Genetic diagnosis of immune dysregulation can lead to targeted therapy for interstitial lung disease: A case series and single center approach
Paper: Genetic diagnosis of immune dysregulation can lead to targeted therapy for interstitial lung disease: A case series and single center approach. Holly Wobma, et al. Pediatr Pulmonol. ;57(7):1577-1587. PMC9627679, F4

Caption: Stimulator of interferon genes (STING) pathway defects. Under normal circumstances, cytosolic DNA (such as from invading viruses) allosterically activates the cGAS enzyme (not shown) to generate cGAMP from GTP and ATP. cGAMP binds to STING, which then transports from the endoplasmic reticulum (ER) to the Golgi apparatus through the COPII transport complex. Activated STING leads to production of interferons (through IRF3) and enhanced autophagy. STING is subsequently recycled back to the ER through the COPI complex. In SAVI, gain of function (GOF) variants in TMEM173 (encoding STING) result in constitutive STING signaling. In COPA syndrome, STING is appropriately activated by cGAMP; however, STING becomes trapped in the Golgi apparatus due to variants in COPA that inactivate the COPI complex. In both scenarios, there is increased autophagy and type I interferon signaling. Janus kinase (JAK) inhibitors specifically target the IFN signaling. Image created on BioRender.com.
